Curated lipid reactions of one Homo sapiens enzyme (SwissLipids):

- Prostaglandin H2 => Thromboxane A2 [RHEA:17138]
- 15(S)-HPETE => 15-oxo-(5Z,8Z,11Z,13E)-eicosatetraenoate + H2O [RHEA:48637]
- (15S)-hydroperoxy-(5Z,8Z,11Z,13E)-eicosatetraenoate + AH2 => (5Z,8Z,11Z,13E,15S)-hydroxyeicosatetraenoate + A + H2O [RHEA:48857]

The entry described above is TBXAS1 (Thromboxane-A synthase, P24557), Homo sapiens.